# sulcatone reductase
EC 1.1.1.260
Class: Oxidoreductases > Acting on the CH-OH group of donors > With NAD+ or NADP+ as acceptor
Systematic name: sulcatol:NAD+ oxidoreductase

Reaction:
sulcatol + NAD+ = sulcatone + NADH + H+

Reactions in KEGG:
Sulcatol + NAD+ <=> Sulcatone + NADH + H+ (R05678)

Substrates:
sulcatol; NAD+

Products:
sulcatone; NADH; H+

Comment:
Studies on the effects of growth-stage and nutrient supply on the stereochemistry of sulcatone reduction in Clostridia pasteurianum, C. tyrobutyricum and Lactobacillus brevis suggest that there may be at least two sulcatone reductases with different stereospecificities.

History:
EC 1.1.1.260 created 2000, modified 2001

References:
Belan A et al. Use of biological systems for the preparation of chiral molecules. 3. An application in pheromone synthesis: Preparation of sulcatol enantiomers. J Org Chem 52:256-260 (1987)
Tidswell EC et al. Enantioselectivity of sulcatone reduction by some anaerobic bacteria. Enzyme Microb Technol 21:143-147 (1997)
Tidswell EC et al. Selection in chemostat culture of a mutant strain of Clostridium tryobutyricum improved in its reduction of ketones. J Appl Microbiol Biotechnol 35:317-322 (1991)
